One subsystem of iECDH10B_1368, a genome-scale metabolic model of Escherichia coli str. K-12 substr. DH10B: 14 reactions and 14 genes.

1. D-serine dehydrogenase
   NADP+ + D-Serine ⇌ 2-Aminomalonate semialdehyde + H+ + NADPH  (cytosol)
   Genes: ydfG
   Rhea 30107, 30109; MetaNetX MNXR97797

2. L-serine dehydrogenase, EC 1.1.1.276
   NADP+ + L-Serine ⇌ 2-Aminomalonate semialdehyde + H+ + NADPH  (cytosol)
   Genes: ydfG
   Rhea 21596, 21599; KEGG R06126; MetaNetX MNXR101242

3. Glycerate kinase, EC 2.7.1.31, 2.7.1.165
   ATP + (R)-Glycerate → D-Glycerate 2-phosphate + ADP + H+  (cytosol)
   Genes: garK
   Rhea 27380, 27378; KEGG R08572; MetaNetX MNXR100329

4. N-methyltryptophan oxidase, EC 1.5.3.2
   N-Methyltryptophan + H2O + O2 → Formaldehyde + Hydrogen peroxide + L-Tryptophan  (cytosol)
   Genes: solA
   Rhea 28009, 28008; MetaNetX MNXR101761

5. Phosphoglycerate dehydrogenase, EC 1.1.1.95
   3-Phospho-D-glycerate + NAD+ → 3-Phosphohydroxypyruvate + H+ + NADH  (cytosol)
   Genes: serA
   Rhea 12644, 12643; KEGG R01513; MetaNetX MNXR102527

6. Phosphoserine transaminase, EC 2.6.1.52
   3-Phosphohydroxypyruvate + L-Glutamate → 2-Oxoglutarate + O-Phospho-L-serine  (cytosol)
   Genes: serC
   Rhea 14331, 14329; KEGG R04173; MetaNetX MNXR103225

7. Phosphoserine phosphatase (L-serine), EC 3.1.3.3
   H2O + O-Phospho-L-serine → Phosphate + L-Serine  (cytosol)
   Genes: serB
   Rhea 21208, 21211; KEGG R00582; MetaNetX MNXR103260

8. Glycine hydroxymethyltransferase, reversible, EC 2.1.2.1
   L-Serine + 5,6,7,8-Tetrahydrofolate ⇌ Glycine + H2O + 5,10-Methylenetetrahydrofolate  (cytosol)
   Genes: glyA
   Rhea 15481, 15483; KEGG R00945; MetaNetX MNXR100142

9. Glycine C-acetyltransferase, EC 2.3.1.29, 2.3.1.37
   Acetyl-CoA + Glycine ⇌ L-2-Amino-3-oxobutanoate + CoA  (cytosol)
   Genes: kbl
   Rhea 20736, 20737; KEGG R00371; MetaNetX MNXR100313

10. L-serine deaminase, EC 4.3.1.15, 4.3.1.19, 4.3.1.17
   L-Serine → Ammonium + Pyruvate  (cytosol)
   Genes: tdcG or sdaA or sdaA or tnaA
   Rhea 19170, 19169; KEGG R00220, R00223; MetaNetX MNXR104339

11. Phospho-L-serine phosphatase (periplasmic), EC 3.1.3.3
   H2O + O-Phospho-L-serine → Phosphate + L-Serine  (periplasm)
   Genes: aphA
   Rhea 21208, 21211; KEGG R00582; MetaNetX MNXR103260

12. Sarcosine oxidase, EC 1.5.3.1
   H2O + O2 + Sarcosine → Formaldehyde + Glycine + Hydrogen peroxide  (cytosol)
   Genes: solA
   Rhea 13315, 13314; KEGG R00610; MetaNetX MNXR104272

13. D-serine deaminase, EC 4.3.1.18
   D-Serine → Ammonium + Pyruvate  (cytosol)
   Genes: dsdA
   Rhea 13980, 13979; KEGG R00221; MetaNetX MNXR104338

14. L-threonine dehydrogenase, EC 1.1.1.103
   NAD+ + L-Threonine → L-2-Amino-3-oxobutanoate + H+ + NADH  (cytosol)
   Genes: tdh
   Rhea 13161, 13164; KEGG R01465; MetaNetX MNXR103402

Genes: ydfG, glyA, kbl, garK, solA, serA, serB, aphA, serC, dsdA, tdcG, sdaA, tnaA, tdh

Subsystem: Glycine and Serine Metabolism